Compound: Methyl iodide
KEGG compound C18448

[Properties]
* Formula: CH3I
* Exact mass: 141.9279
* Mol weight: 141.94

[Reactions]
* S-Adenosyl-L-methionine + Iodide + H+ <=> S-Adenosyl-L-homocysteine + Methyl iodide (R09523, EC 2.1.1.165)

[Classification]
* Pesticides > Pesticides > Fungicides > Others

[Cross-references]
* CAS: 74-88-4
* PubChem: 124489122
* ChEBI: 39282
* PDB-CCD: 06C[PDBj]
